MNXR130441: tetrahydrofolate synthase

Reaction: Tetrahydropteroyl-L-glutamate + ATP + L-glutamate = Tetrahydropteroylpoly-gamma-diglutamate + ADP + phosphate
Not balanced or not checked.
Compounds:
- Tetrahydropteroyl-L-glutamate (MNXM1104689; sabiorkM:2729), C29H37N9O12, charge 0, SMILES N=C1N=C(O)C2=C(NCC(CNC3=CC=C(C(=O)NC(CCC(O)=NC(CCC(O)=NC(CCC(=O)O)C(=O)O)C(=O)O)C(=O)O)C=C3)N2)N1
- ATP (MNXM3; chebi:30616), C10H12N5O13P3, charge -4, SMILES NC1=NC=NC2=C1N=CN2[C@@H]1O[C@H](COP(=O)([O-])OP(=O)([O-])OP(=O)([O-])[O-])[C@@H](O)[C@H]1O
- L-glutamate (MNXM741173; chebi:29985), C5H8NO4, charge -1, SMILES [NH3+][C@@H](CCC(=O)[O-])C(=O)[O-]
- Tetrahydropteroylpoly-gamma-diglutamate (MNXM169222; sabiorkM:26439)
- ADP (MNXM40333; chebi:456216), C10H12N5O10P2, charge -3, SMILES NC1=NC=NC2=C1N=CN2[C@@H]1O[C@H](COP(=O)([O-])OP(=O)([O-])[O-])[C@@H](O)[C@H]1O
- phosphate (MNXM9; chebi:43474), HO4P, charge -2, SMILES [H]OP(=O)([O-])[O-]
EC numbers: 6.3.2.17 (tetrahydrofolate synthase)

The same reaction in each source database:
- SABIO-RK 11357: ATP + L-Glutamate + Tetrahydropteroyl-L-glutamate = ADP + Phosphate + Tetrahydropteroylpoly-gamma-diglutamate
